MNXR171709: reaction in the MetaNetX namespace

Reaction: UDP + H(+) + solasodine 3-beta-D-glucoside = solasodine + UDP-alpha-D-glucose
Mass and charge balanced.
Compounds:
- UDP (MNXM1102128; chebi:58223), C9H11N2O12P2, charge -3, SMILES O=C1C=CN([C@@H]2O[C@H](COP(=O)([O-])OP(=O)([O-])[O-])[C@@H](O)[C@H]2O)C(=O)N1
- H(+) (MNXM1; mnx:PROTON), H, charge 1, SMILES [H+]
- solasodine 3-beta-D-glucoside (MNXM747826; chebi:145042), C33H54NO7, charge 1, SMILES C[C@@H]1CC[C@@]2([NH2+]C1)O[C@H]1C[C@H]3[C@@H]4CC=C5C[C@@H](O[C@@H]6O[C@H](CO)[C@@H](O)[C@H](O)[C@H]6O)CC[C@]5(C)[C@H]4CC[C@]3(C)[C@H]1[C@@H]2C
- solasodine (MNXM1108323; chebi:145043), C27H44NO2, charge 1, SMILES C[C@@H]1CC[C@@]2([NH2+]C1)O[C@H]1C[C@H]3[C@@H]4CC=C5C[C@@H](O)CC[C@]5(C)[C@H]4CC[C@]3(C)[C@H]1[C@@H]2C
- UDP-alpha-D-glucose (MNXM1364019; chebi:58885), C15H22N2O17P2, charge -2, SMILES O=C1C=CN([C@@H]2O[C@H](COP(=O)([O-])OP(=O)([O-])O[C@H]3O[C@H](CO)[C@@H](O)[C@H](O)[C@H]3O)[C@@H](O)[C@H]2O)C(=O)N1

The same reaction in each source database:
- Rhea 61844: solasodine + UDP-alpha-D-glucose = solasodine 3-beta-D-glucoside + UDP + H(+)
